Pathway figure: Astrocyte signaling pathways and intervention points
Paper: Deciphering the star codings: astrocyte manipulation alters mouse behavior. Keebum Park, et al. Exp Mol Med. 2020 Jul;52(7):1028-1038. PMC8080576, F1
Automatic matches of the figure's words to Homo sapiens gene names (unchecked): FZD4, NMUR1, LPAR3, LGR6, MRGPRX3, MRGPRX4, GPR151, OXER1, GPRC6A, MRGPRX1, VN1R17P, GPR166P, GRM1, GRM2, GRM3, GRM4, GRM5, GRM6, GRM7, GRM8, CASR, GABBR1, GABBR2, GPR156, GPR158, GPR179, GPRC5A, GPRC5B, GPRC5C, GPRC5D, GNAO1, GNAI1, GNAI2, GNAI3, GNAT1, GNAT2, GNAT3, GNAZ, GNAQ, GNA11, GNA14, GNA15, ITPR1, ITPR3, BEST1, ATP8A2

Caption: This schematic outlines some of the major signaling pathways in astrocytes. Changes in astrocytic intracellular Ca2+ levels depend on a number of activities by receptors, channels, pores, and other cellular components. Therefore, each component or process illustrated in this figure is also a possible intervention point to control intracellular Ca2+ levels. The components are roughly classified into several categories. Manipulating the activity of membrane proteins can be done using antagonists and blockers. GPCRs include mAChR, GABAB, and NMDAR, and the GPCR-IP3pathway can also be regulated by controlling IP3R2 activity. Other membrane proteins, such as TRP channels, ion channels, and voltage-gated calcium channels (not shown), are also responsible for the Ca2+response in astrocytes. Elevated astrocyte Ca2+ often leads to altered gene expression and SNARE-based gliotransmission. Although the gliotransmitter released varies between brain regions, dominant-negative SNARE proteins can be utilized to restrict gliotransmission.
